MET22 (SGD:S000005425)
GO-CAM causal activity model. Organism: Saccharomyces cerevisiae S288C.

Annotated activities:
- MET22 has 3'(2'),5'-bisphosphate nucleotidase activity [direct assay: PMID 7809627]
- MET22 acts in L-methionine biosynthetic process [mutant phenotype: PMID 8393782]
- MET22 acts in sulfate assimilation [mutant phenotype: PMID 8910555]
- MET22 acts in hyperosmotic salinity response [mutant phenotype: PMID 8393782]
Other statements:
- MET22 has no recorded location [no data found: GO_REF:0000015]